EC 4.1.99.12, 3,4-dihydroxy-2-butanone-4-phosphate synthase (SABIO-RK enzyme)
Other names: D-ribulose 5-phosphate formate-lyase (L-3,4-dihydroxybutan-2-one 4-phosphate-forming); DHBP synthase; L-3,4-dihydroxybutan-2-one-4-phosphate synthase
Class: Lyases > Carbon-carbon lyases > Other carbon-carbon lyases

Reactions measured:
- D-Ribulose 5-phosphate <-> Formate + 3,4-Dihydroxy-2-butanone 4-phosphate